A compound

## Properties
Formula: C9H16NO8PR2

## Reactions
S-Adenosyl-L-methionine + this compound <=> S-Adenosyl-L-homocysteine + Phosphatidylcholine (R01320, EC 2.1.1.16, 2.1.1.71)
S-Adenosyl-L-methionine + Phosphatidyl-N-methylethanolamine <=> S-Adenosyl-L-homocysteine + this compound (R03424, EC 2.1.1.16, 2.1.1.71)

## Pathways
Glycerophospholipid metabolism (map00564)
Metabolic pathways (map01100)
Biosynthesis of secondary metabolites (map01110)

## Modules
Phosphatidylcholine (PC) biosynthesis, PE => PC (M00091)

Name of this compound: Phosphatidyl-N-dimethylethanolamine
KEGG compound C04308

## Comment
Generic compound in reaction hierarchy

## Cross-references
PubChem: 6966
ChEBI: 17152
